2-oxindole-3-acetate + succinyl-CoA = (2-oxoindol-3-yl)acetyl-CoA + succinate
Rhea reaction RHEA:69779

Left side:
- 2-oxindole-3-acetate: CHEBI:188445; formula C10H8NO3, charge -1; SMILES O=C([O-])CC1C(=O)Nc2ccccc21
- succinyl-CoA [succinyl-CoA(5−)]: CHEBI:57292; formula C25H35N7O19P3S, charge -5; SMILES CC(C)(COP(=O)([O-])OP(=O)([O-])OC[C@H]1O[C@@H](n2cnc3c(N)ncnc32)[C@H](O)[C@@H]1OP(=O)([O-])[O-])[C@@H](O)C(=O)NCCC(=O)NCCSC(=O)CCC(=O)[O-]
Right side:
- (2-oxoindol-3-yl)acetyl-CoA [(2-oxoindol-3-yl)acetyl-CoA(4−)]: CHEBI:188446; formula C31H39N8O18P3S, charge -4; SMILES CC(C)(COP(=O)([O-])OP(=O)([O-])OC[C@H]1O[C@@H](n2cnc3c(N)ncnc32)[C@H](O)[C@@H]1OP(=O)([O-])[O-])[C@@H](O)C(=O)NCCC(=O)NCCSC(=O)CC1C(=O)Nc2ccccc21
- succinate [succinate(2−)]: CHEBI:30031; formula C4H4O4, charge -2; SMILES O=C([O-])CCC(=O)[O-]
Reaction SMILES (left to right): O=C([O-])CC1C(=O)NC2=C\C=C/C=C\21.CC(C)(COP(=O)([O-])OP(=O)([O-])OC[C@H]1O[C@@H](N2C=NC3=C2N=CN=C3N)[C@H](O)[C@@H]1OP(=O)([O-])[O-])[C@@H](O)C(=O)NCCC(=O)NCCSC(=O)CCC(=O)[O-]>>CC(C)(COP(=O)([O-])OP(=O)([O-])OC[C@H]1O[C@@H](N2C=NC3=C2N=CN=C3N)[C@H](O)[C@@H]1OP(=O)([O-])[O-])[C@@H](O)C(=O)NCCC(=O)NCCSC(=O)CC1C(=O)NC2=C1C=CC=C2.O=C([O-])CCC(=O)[O-]
Status: approved, chemically balanced.

Enzymes curated in Swiss-Prot (1 proteins, 1 organisms):
- Aromatoleum aromaticum (strain DSM 19018 / LMG 30748 / EbN1) (Azoarcus sp. (strain EbN1)): iaaL, Phenylsuccinyl-CoA transferase (Q5P5Z3; experimental; PMID:27102732)

Literature: PMID:27102732
